Pathway figure: Ferroptosis contributes to multiorgan dysfunction through distinct mechanisms across tissues
Paper: Unraveling the Role of Microcystin-LR in Ferroptosis and Sepsis Pathogenesis: A Comprehensive Review. Honglian Ying, et al. Biomolecules. 2025 Jul;15(7). PMC12292872, F4
Text mining of the figure suggests these Homo sapiens genes: SLC7A1, GPX4, STEAP3, LCN2, FTH1

Caption: Ferroptosis contributes to multiorgan dysfunction through distinct mechanisms across tissues. The up-regulation of GPR116 inhibits the expression of the System Xc-/GPX4 pathway, leading to reduced GPX4 activity, which promotes hepatocyte ferroptosis and exacerbates ALF; In LPS-treated lung epithelial cells, the activity of SLC7A11 and GPX4 is reduced, while TF activity is increased, leading to enhanced intracellular iron dependency. The accumulation of MDA and 4-HNE promotes ferroptosis in lung epithelial cells, contributing to ALI; increased activity of DMT1 in the brain leads to elevated Fe2⁺ influx into glial cells, while the activity of the iron export protein Fpn1 is reduced. This results in the accumulation of Fe2⁺ in glial cells, triggering iron overload in glial cells; in renal cells of septic mice, reduced GPX4 activity and decreased GSH production exacerbate mitochondrial lipid peroxidation. Concurrently, increased TF activity enhances the influx of Fe3⁺ into cells, which is reduced to Fe2⁺ by STEAP3, promoting iron accumulation. The accumulation of lipid peroxidation-related substances (LIP) induces the up-regulation of endogenous FTH-1 transcription. The accumulation of Fe2⁺ in renal cells further exacerbates ferroptosis; in the cardiomyocytes of SCM model mice, enhanced gene expression of COX-2 promotes the transport of iron ions into mitochondria via mitochondrial TF, leading to increased mitochondrial ROS and accelerating the process of myocardial ferroptosis
